Possible Homo sapiens genes, matched automatically to the figure's text: AHR, LTBR, IL1B, KIT, NOTCH2

Caption: Th17/Th22 cells, γδT cells, and RORγt+ ILCs are major cell populations that co-express transcription factors Ahr and RORγt in the gut. Ahr ligands can be generated from diet (e.g., food containing Tryptophan), microflora (e.g., commensal or pathogenic bacteria), and/or host cells. In the gut, Ahr is important for the development of intraepithelial γδT cells, which have immune defensive function. Ahr is essential for the development and function of intestinal RORγt+ ILCs. Ahr also modulates IL-7/IL-7R expression, which confers the survival and maintenance of RORγt+ ILCs. Ahr regulates IL-22 expression by RORγt+ ILCs through cooperative interaction with RORγt, which directly binds at the Il22 promoter to induce transcription. Ahr controls the transcription of Kit that is crucial for RORγt+ ILC development by direct binding at the promoter region of the kit. Notch signaling pathway is also involved in the regulation of RORγt+ ILC development by Ahr. All the RORγt+ cell populations express IL-23R. An active interplay between RORγt+ ILCs and antigen presenting cells (i.e., dendritic cells (DCs) and macrophages (Mφ)) through various cytokines (e.g., IL-23, IL-1β, and TNFα) is crucial for the development and function of RORγt+ ILCs. RORγt+ cells produce large amounts of IL-22 and/or IL-17. Engagement of IL-22R that is expressed by intestinal epithelial cells and gut stem cells promotes anti-microbial peptide secretion and epithelial regeneration. A potential crosstalk between RORγt+ ILCs and Th17/Th22 cells mediated by Ahr may be important for the host to fight against bacterial infections, while keeping autoimmunity at bay.
Paper: Aryl Hydrocarbon Receptor Promotes RORγt+ ILCs and Controls Intestinal Immunity and Inflammation. Ju Qiu, et al. Semin Immunopathol. ;35(6):657-670. PMC3797199, F1
Pathway figure: Aryl Hydrocarbon Receptor Promotes RORGt+ ILCs and Controls Intestinal Immunity and Inflammation
